# Germanium
KEGG compound C15472

Properties
* Formula: Ge
* Exact mass: 73.9212
* Mol weight: 72.63

Cross-references
* CAS: 7440-56-4
* PubChem: 47204990
* NIKKAJI: J95.195A
